Protein: AKAP12 (A-kinase anchoring protein 12)
Species: Homo sapiens
Database: PhosphoSitePlus regulatory sites
Protein type: Adaptor/scaffold
UniProt: Q02952

Modified sites with a known effect (7):
- K531 acetylation: GLKKLSGkKQKGKRG | function: protein degradation; ubiquitination | note: deacetylation K531 by HDAC6 facilitates its ubiquitination and degradation | PMID 36122629
- S627 phosphorylation: KKRVRRPsESDKEDE | domain WSK | function: receptor desensitization, inhibited; molecular association, regulation | protein binding: ADRB2 (induced) | PMID 14657015
- S696 phosphorylation: KKRARRGsSSDEEGG | function: receptor desensitization, inhibited; molecular association, regulation | protein binding: ADRB2 (induced) | PMID 14657015
- S698 phosphorylation: RARRGSSsDEEGGPK | function: receptor desensitization, inhibited; molecular association, regulation | protein binding: ADRB2 (induced) | PMID 14657015
- S732 phosphorylation: TDGILAGsQEHDPGQ | function: molecular association, regulation; intracellular localization | process: DNA repair, induced | other binding: DNA (induced) | PMID 27683220
- T767 phosphorylation: ESFKRLVtPRKKSKS | domain WSK | function: molecular association, regulation; intracellular localization | process: cell cycle regulation; cell growth, induced | protein binding: PLK1 (induced) | PMID 23063527
- S772 phosphorylation: LVTPRKKsKSKLEEK | domain WSK | function: receptor desensitization, inhibited; molecular association, regulation | protein binding: ADRB2 (induced) | PMID 14657015
